# mepS

Organism: Escherichia coli K-12 MG1655
Source: RegulonDB 14.5
Location: 2269979-2270545, forward strand
Promoter sequences: the transcription start is the capital letter

Genes in order:
1. mepS (b2175): peptidoglycan endopeptidase/peptidoglycan L,D-carboxypeptidase

Transcription units:
- mepS, from promoter mepSp1, start -59 from mepS, sequence agtccacagatttggccttaaggaattgtttcaacatgcccaggtaattagtctcgtgtcGcttggcatttttttataacg. Weak evidence.
- mepS, from promoter mepSp2, start -168 from mepS, sequence ttataaaaaatcatgtaaaaccgctcgccaagaccgcaccaatcgggtaatctcgaactcGttttgcctcggcggtagatt. Weak evidence.
